Adgrf4 (MGI:MGI:1925499)
Organism: Mus musculus
Type: Gene Ontology causal activity model

Annotated activities:
- Adgrf4 acts causally upstream of or within glomerular filtration [genetic interaction: PMID 28806758]
- Adgrf4 acts causally upstream of or within erythrocyte development [genetic interaction: PMID 28806758]
- Adgrf4 acts causally upstream of or within pharyngeal arch artery morphogenesis [genetic interaction: PMID 28806758]